# Intramitochondrial membrane interactions

Organism: Mus musculus
Source: MitoCarta3.0 (Rath et al. 2021, PMID:33174596)

Members (8):
- Slc25a46 (solute carrier family 25, member 46): (outer membrane)
- Samm50 (SAMM50 sorting and assembly machinery component): (outer membrane)
- Mtx3 (metaxin 3): (outer membrane)
- Mtx1 (metaxin 1): (outer membrane)
- Dnajc11 (DnaJ heat shock protein family (Hsp40) member C11): (outer membrane)
- Atad3a (ATPase family, AAA domain containing 3A): (inner membrane)
- Mtx2 (metaxin 2): (outer membrane)
- Chchd3 (coiled-coil-helix-coiled-coil-helix domain containing 3): (inner membrane)

Parent terms: is a Mitochondrial dynamics and surveillance
